A KEGG ortholog group

[Pathways]
Integrated stress response (ISR) signaling pathway (map04156)
Herpes simplex virus 1 infection (map05168)

[Diseases]
Leukoencephalopathy with vanishing white matter (H00869)

[Functional classification]
KEGG Orthology (KO) > Brite Hierarchies > Protein families: genetic information processing > Translation factors
Translation factors > Eukaryotic type > Initiation factors > eIF-2B

This ortholog is translation initiation factor eIF-2B subunit beta.
KEGG ortholog K03754
Symbol: EIF2B2

[Genes in model organisms]
Homo sapiens (human): EIF2B2
Mus musculus (house mouse): Eif2b2
Drosophila melanogaster (fruit fly): eIF2Bbeta
Caenorhabditis elegans (nematode): eif-2Bbeta
Saccharomyces cerevisiae (budding yeast): GCD7
Arabidopsis thaliana (thale cress): AT3G07300
Rattus norvegicus (rat): Eif2b2
Danio rerio (zebrafish): eif2b2
Schizosaccharomyces pombe (fission yeast): tif222
Oryza sativa japonica (Japanese rice): 4348536

[Cross-references]
COG: COG1184
GO: 0003743

[References]
Pavitt GD et al. eIF2 independently binds two distinct eIF2B subcomplexes that catalyze and regulate guanine-nucleotide exchange. Genes Dev 12:514-26 (1998) PMID:9472020
Sherrington R et al. Cloning of a gene bearing missense mutations in early-onset familial Alzheimer's disease. Nature 375:754-60 (1995) PMID:7596406
